Pathway figure: RNAi/miRNA pathway schematization and major challenges for naked siRNA delivery in vivo
Paper: Nanoparticle-based delivery of small interfering RNA: challenges for cancer therapy. Evelina Miele, et al. Int J Nanomedicine. 2012;7:3637-3657. PMC3418108, F1

Caption: RNAi/miRNA pathway schematization and major challenges for naked siRNA delivery in vivo. (A) Schematization of RNA interference (RNAi): non-translated double-stranded RNA (dsRNA) molecules called small interfering RNA (siRNA), of exogenous or endogenous origin, post-transcriptional regulate gene-expression through a sequence specific degradation of target messenger RNA (mRNA). [1] Longer siRNA molecules (dark green) are cleaved by the nuclease Dicer and [2] incorporated into a multiprotein RNA-inducing silencing complex (RISC). [2] The duplex RNA is unwound leaving the anti-sense strand (light green). [3] to guide RISC to complementary mRNA (red) for subsequent endonucleolytic cleavage and gene silencing. [4] Short hairpin RNAs (shRNA) (violet) are sequences of RNA encoded by specific genes; they are introduced into the nucleus, transcribed and transported into the cytoplasm where they follow the same fate of siRNA. (B) miRNA processing: microRNA (blue) are considered as the “endogenous substrate” of the RNAi machinery. They are trascribed by RNA-Pol III in long primary transcripts (pri-miR), then processed within the nucleus into precursor miRNA (pre-miRNA) by the RNase III enzyme Drosha-DGCR8. Pre-miRNA hairpins are exported from the nucleus in a process involving the nucleo-cytoplasmic shuttle Exportin-5 (Exp.5). In cytoplasm, the pre-miRNA hairpin is cleaved by Dicer and loaded into RISC as for siRNA. miRNAs often share only partial complementarity with target mRNAs, usually in the 3′UTR, acting mainly as a translational repressors. (C) “Naked” siRNA pitfalls. In the box are reported the major obstacles for therapeutic efficacy of siRNA without modifications (“naked”). See text for details.
